Text mining of the figure suggests these Homo sapiens genes: NR5A2, UGT2B4, PPARA, CYP8B1

Caption: Role and molecular mechanisms of mtDNA methylation in metabolic dysfunction-associated steatotic liver disease (MASLD). In the HepG2 liver cell line, overexpression of a mitochondrial-targeted GpC-specific methyltransferase (MCviPI) and a CpG methyltransferase (M.SssI) induces aberrant 5mC methylation of the mitochondrial ND6 region, a key component of respiratory complex I, thereby impairing oxidative phosphorylation. This disruption leads to mitochondrial swelling, cristae damage, overactivation of the respiratory chain, and concomitant ROS accumulation. Such mitochondrial dysfunction activates nuclear receptor signaling pathways (e.g., NR5A2, FXR) and promotes the expression of PPARα target genes (e.g., CYP8B1, UGT2B4) via metabolic reprogramming, such as an imbalance in the SAM/SAH ratio, thereby triggering bile acid overload and cholestatic injury, ultimately promoting the progression of MASLD. Moreover, in HepG2 cells, ​​5mC hypermethylation at the HSP1 and LSP promoters of mtDNA​​ impairs mitochondrial gene transcription and disrupts lipid metabolism homeostasis, thereby inducing mitochondrial dysfunction and accelerating the progression of ​​MASLD​​. The graph was created with biorender.com (agreement number: MR28HOLCXM)
Paper: Mitochondrial DNA methylation: State-of-the-art in molecular mechanisms and disease implications. Meng-ting Yin, et al. J Adv Res. 2026 May;83(NA). PMC13131407, F5
Pathway figure: Role and molecular mechanisms of mtDNA methylation in metabolic dysfunction-associated steatotic liver disease (MASLD)
